SPACA6
Organism: Homo sapiens
Protein name: Sperm acrosome membrane-associated protein 6

Ligands in cell-cell communication lists:
1. CNTN5 (Contactin-5): listed by Cellinker (via LIANA), NicheNet v2